ESR1 (estrogen receptor 1)
Homo sapiens, PhosphoSitePlus regulatory sites

Protein type: DNA-binding; Nuclear receptor; Transcription factor
UniProt: P03372

Modified sites with a known effect (36):
- S46 phosphorylation: LGEVYLDsSKPAVYN | domain Oest_recep | function: activity, induced | process: transcription, altered | PMID 20043841
- S47 phosphorylation: GEVYLDSsKPAVYNY | domain Oest_recep | function: activity, induced | process: transcription, altered | PMID 20043841
- Y52 phosphorylation: DSSKPAVyNYPEGAA | domain Oest_recep | function: protein stabilization | process: carcinogenesis, induced; cell growth, induced; transcription, induced | PMID 20101225
- S102 phosphorylation: GGFPPLNsVSPSPLM | domain Oest_recep | function: activity, induced | process: transcription, induced | PMID 16076840
- S104 phosphorylation: FPPLNSVsPSPLMLL | domain Oest_recep | function: activity, induced; molecular association, regulation | process: carcinogenesis, induced; cell motility, induced; cell growth, induced; transcription, induced; transcription, altered | protein binding: Src (induced); SRC-2 (induced); SRC-3 (induced); CBP (induced) | other binding: DNA (induced) | PMID 11108261; 12714702; 16076840; 18372406; 23861392; 25531331; 26522726; 33542078
- S106 phosphorylation: PLNSVSPsPLMLLHP | domain Oest_recep | function: activity, induced; molecular association, regulation | process: carcinogenesis, induced; cell motility, induced; cell growth, induced; transcription, induced; transcription, altered | protein binding: Src (induced); SRC-2 (induced); SRC-3 (induced); CBP (induced) | other binding: DNA (induced) | PMID 11108261; 12714702; 16076840; 18372406; 23861392; 25531331; 26522726; 33542078
- S118 phosphorylation: LHPPPQLsPFLQPHG | domain Oest_recep | function: activity, induced; protein degradation; acetylation; molecular association, regulation; phosphorylation | process: carcinogenesis, induced; carcinogenesis, altered; cell growth, induced; transcription, induced; signaling pathway regulation; transcription, altered; cell growth, altered | protein binding: Src (induced); SRC-2 (induced); TCF20 (induced); CBP (induced); ERK2 (induced); SRC-3 (induced); PPP5C (induced); SF3A1 (induced); P38A (induced) | other binding: DNA (induced) | PMID 11108261; 11139588; 12093745; 12714702; 14764652; 15059947; 15461668; 15528270; 15778291; 15808510; 15831449; 15879307; 15919818; 16076840; 16113102; 16452229; 17068199; 17615152; 18372406; 19169277; 19339517; 19887647; 19940281; 23390529; 23850489; 23861392; 25531331; 27748765; 28423697; 31120927; 33542078; 34711683; 34810200; 36516775; 36915147; 37285115
- S167 phosphorylation: GGRERLAsTNDKGSM | domain Oest_recep | function: activity, induced; acetylation; molecular association, regulation; phosphorylation | process: carcinogenesis, induced; cell growth, induced; apoptosis, inhibited; transcription, induced; signaling pathway regulation; transcription, altered; cell growth, altered | protein binding: SRC-3 (induced) | other binding: DNA (effect not reported) | PMID 11108261; 11139588; 11432835; 11507039; 15528270; 15778291; 16455819; 19112174; 19887647; 19940156; 23390529; 23861392; 24166501; 31120927; 33542078; 34810200; 35121200; 36915147; 9337862; 9528769
- K171 acetylation: RLASTNDkGSMAMES | domain Oest_recep | function: protein stabilization | process: transcription, induced | PMID 30787391
- K171 sumoylation: RLASTNDkGSMAMES | domain Oest_recep | process: transcription, inhibited | note: ER-alpha SUMOylation  suppresses ER transcriptional activation  by full antiestrogens (AEs) in the absence of induced ER degradation | PMID 22826433
- K180 sumoylation: SMAMESAkETRYCAV | domain Oest_recep | process: transcription, inhibited | note: ER-alpha SUMOylation  suppresses ER transcriptional activation  by full antiestrogens (AEs) in the absence of induced ER degradation | PMID 22826433
- S212 phosphorylation: CKAFFKRsIQGHNDY | domain zf-C4 | process: transcription, induced | PMID 22266331; 34157297
- Y219 phosphorylation: SIQGHNDyMCPATNQ | domain zf-C4 | function: protein stabilization; molecular association, regulation | process: carcinogenesis, induced; cell growth, induced; transcription, induced; signaling pathway regulation | protein binding: ER-alpha (disrupted) | other binding: DNA (disrupted) | PMID 20101225; 30692633
- S236 phosphorylation: IDKNRRKsCQACRLR | domain zf-C4 | process: transcription, inhibited | PMID 22266331; 9891036
- R260 dimethylation: GGIRKDRrGGRMLKH | function: molecular association, regulation | process: cell cycle regulation | protein binding: Src (induced); PIK3R1 (induced) | note: occurring in the cytoplasm of normal and tumor epithelial breast cells in humans | PMID 18657504
- K266 sumoylation: RRGGRMLkHKRQRDD | function: molecular association, regulation | process: transcription, induced | other binding: DNA (induced) | PMID 15961505
- K266 monomethylation: RRGGRMLkHKRQRDD | function: acetylation | process: transcription, inhibited | note: inhibits acetylation at ER-alpha K266/268 | PMID 24101509
- K266 acetylation: RRGGRMLkHKRQRDD | function: activity, induced; protein stabilization; molecular association, regulation | process: cell growth, inhibited; cell motility, inhibited; transcription, induced; transcription, altered | other binding: DNA (induced) | note: MOF depletion promotes proliferation, motility and invasion in HCC | PMID 16497729; 19887647; 24101509; 33544437
- K268 sumoylation: GGRMLKHkRQRDDGE | function: molecular association, regulation | process: transcription, induced | other binding: DNA (induced) | PMID 15961505
- K268 acetylation: GGRMLKHkRQRDDGE | function: activity, induced; protein stabilization; molecular association, regulation | process: cell growth, inhibited; transcription, induced; cell motility, inhibited; transcription, altered | other binding: DNA (induced) | note: MOF depletion promotes proliferation, motility and invasion in HCC; K266/268Q or K266/268R mutations confer resistance to repression by BRCA1 | PMID 16497729; 19887647; 33544437
- S282 phosphorylation: EGRGEVGsAGDMRAA | function: activity, inhibited | process: transcription, altered | note: inhibits ligand-independent activation of ER-alpha | PMID 20043841
- S294 phosphorylation: RAANLWPsPLMIKRS | function: activity, induced; protein degradation; molecular association, regulation; ubiquitination; protein conformation | process: cell cycle regulation; transcription, induced; transcription, inhibited; transcription, altered | protein binding: SKP2 (induced); UBE3A (induced); PIN1 (induced) | other binding: DNA (disrupted) | PMID 20043841; 22431515; 23390529; 23770852; 27765908; 34711683
- K299 sumoylation: WPSPLMIkRSKKNSL | process: transcription, inhibited | note: ER-alpha SUMOylation  suppresses ER transcriptional activation  by full antiestrogens (AEs) in the absence of induced ER degradation | PMID 22826433
- K299 acetylation: WPSPLMIkRSKKNSL | function: protein stabilization | process: cell growth, inhibited; cell motility, inhibited; transcription, induced | note: MOF depletion promotes proliferation, motility and invasion in HCC | PMID 30787391; 33544437
- K302 ubiquitylation: PLMIKRSkKNSLALS | function: protein stabilization; activity, inhibited | process: transcription, altered | note: K302/303A mutants are more active then wt protein at low concentration of E2 | PMID 19887647; 29100376
- K302 acetylation: PLMIKRSkKNSLALS | function: activity, induced | process: transcription, altered | note: suppresses ligand sensitivity | PMID 11279135
- K302 monomethylation: PLMIKRSkKNSLALS | function: protein stabilization | process: transcription, induced | PMID 18471979
- K303 acetylation: LMIKRSKkNSLALSL | function: activity, induced; activity, inhibited; phosphorylation | process: cell growth, inhibited; transcription, inhibited; transcription, altered | note: K302/303A mutants are more active then wt protein at low concentration of E2 ; inhibits phosphorylation at S305; makes K302 a poorer substrate for methylation; suppresses ligand sensitivity | PMID 11279135; 15604293; 18471979; 19887647
- K303 ubiquitylation: LMIKRSKkNSLALSL | function: protein stabilization | PMID 29100376
- S305 phosphorylation: IKRSKKNsLALSLTA | function: activity, induced; protein stabilization; molecular association, regulation; acetylation; intracellular localization; protein conformation; phosphorylation | process: carcinogenesis, induced; carcinogenesis, altered; cell growth, induced; transcription, induced; transcription, altered; cell growth, altered | protein binding: AKAP13 (induced); NRIF3 (induced); ER-alpha (induced) | note: ER-alpha-dependent transcription | PMID 12374744; 15193262; 15604293; 16452229; 17068199; 17627277; 18521086; 20101208; 20179234; 24166501; 24449872; 26272591; 26554417
- T311 phosphorylation: NSLALSLtADQMVSA | function: activity, induced; molecular association, regulation; intracellular localization | process: transcription, altered | protein binding: SRC-2 (effect not reported); SRC-1 (effect not reported); EGFR (disrupted) | PMID 12138194; 23216744; 26079946
- S341 phosphorylation: TRPFSEAsMMGLLTN | domain Hormone_recep | function: protein degradation; molecular association, regulation; ubiquitination | process: cell cycle regulation; transcription, induced | protein binding: SKP2 (induced) | note: ERalpha-SKP2 binding caused degradation of ERalpha | PMID 23770852
- K472 sumoylation: TLKSLEEkDHIHRVL | domain Hormone_recep | process: transcription, induced; transcription, inhibited | PMID 22826433; 31141693
- Y537 phosphorylation: CKNVVPLyDLLLEML | function: activity, induced; protein stabilization; molecular association, regulation; intracellular localization; protein conformation | process: cell growth, induced; transcription, induced | protein binding: PGC-1 alpha (disrupted); EGFR (induced); SRC-1 (disrupted) | other binding: DNA (induced) | PMID 10571988; 25386784; 26079946; 27748765; 9500442
- S559 phosphorylation: PTSRGGAsVEETDQS | domain ESR1_C | function: activity, inhibited | process: transcription, altered | note: inhibits ligand-independent activation of ER-alpha | PMID 20043841
- T594 phosphorylation: EAEGFPAtV______ | domain ESR1_C | function: molecular association, regulation | process: transcription, altered; cell growth, altered | protein binding: 14-3-3 beta (induced); 14-3-3 sigma (induced); 14-3-3 zeta (induced); 14-3-3 epsilon (induced); 14-3-3 gamma (induced); 14-3-3 eta (induced); ER-alpha (induced) | note: interaction with 14-3-3 protein has a negative effect on receptor dimerization; receptor dimerization | PMID 23676274
